Antifungal Targets for Aspergillus sp. from the Calcineurin and Heat Shock Protein Pathways
Potential Antifungal Targets for Aspergillus sp. from the Calcineurin and Heat Shock Protein Pathways. Robert Ancuceanu, et al. Int J Mol Sci. 2022 Oct;23(20):12543. PMC9603945, F1

Schematic representation of calcineurin signaling pathway in Aspergillus sp. Calmodulin is activated by calcium ions, which penetrate inside the cell through the high-affinity calcium influx system, consisting mainly of the Ccha and MidA calcium channels, the key access route for calcium in the cell when calcium levels are low. CchA, at least, is negatively regulated by calcineurin. The Ca2+–calmodulin complex activates calcineurin with its two subunits, catalytic (CnA) and regulatory (CnB). Calcineurin presents a serine–proline-rich region (SPRR); phosphorylating the four serine residues of SPRR, as well as phosphorylation of CnA C-terminus and CnB N-terminus, is necessary for calcineurin to exert its effects. Complexes of immunophilins with immunosuppressant molecules (FK506-binding protein with tacrolimus or cyclophilin A with cyclosporin) inhibit calcineurin. Activated (phosphorylated) calcineurin acts on its effector protein, CrzA (the zinc finger transcription factor Crz1 homolog), dephosphorylating it. Dephosphorylated Crza is translocated into the nucleus, where it activates the transcription of a number of genes, which encode proteins involved in cation homeostasis (rcnA, pmcA-pmcB), other proteins involved in stress response (sskB, hsp12), efflux proteins (mdr1, atrA, atrB, atrF, abcC, abcE), proteins responsible for cell wall integrity (chsA, fksA), proteins involved in regulating morphogenesis and in virulence (BAR, but also pmcA, sskB, etc.). As for many such diagrams, only the most relevant molecules and interactions are shown; in reality, the signaling network is more complex and currently only partially known.
